Left side:
- menaquinone-8: CHEBI:44027; formula C51H72O2, charge 0; SMILES CC(C)=CCC/C(C)=C/CC/C(C)=C/CC/C(C)=C/CC/C(C)=C/CC/C(C)=C/CC/C(C)=C/CC/C(C)=C/CC1=C(C)C(=O)c2ccccc2C1=O
- NADPH [NADPH(4−)]: CHEBI:57783; formula C21H26N7O17P3, charge -4; SMILES NC(=O)C1=CN([C@@H]2O[C@H](COP(=O)([O-])OP(=O)([O-])OC[C@H]3O[C@@H](n4cnc5c(N)ncnc54)[C@H](OP(=O)([O-])[O-])[C@@H]3O)[C@@H](O)[C@H]2O)C=CC1
- H(+) [hydron]: CHEBI:15378; formula H, charge 1; SMILES [H+]
Right side:
- menaquinol-8: CHEBI:61684; formula C51H74O2, charge 0; SMILES CC(C)=CCC/C(C)=C/CC/C(C)=C/CC/C(C)=C/CC/C(C)=C/CC/C(C)=C/CC/C(C)=C/CC/C(C)=C/Cc1c(C)c(O)c2ccccc2c1O
- NADP(+) [NADP(3−)]: CHEBI:58349; formula C21H25N7O17P3, charge -3; SMILES NC(=O)c1ccc[n+]([C@@H]2O[C@H](COP(=O)([O-])OP(=O)([O-])OC[C@H]3O[C@@H](n4cnc5c(N)ncnc54)[C@H](OP(=O)([O-])[O-])[C@@H]3O)[C@@H](O)[C@H]2O)c1
Reaction SMILES (left to right): CC(C)=CCC/C(C)=C/CC/C(C)=C/CC/C(C)=C/CC/C(C)=C/CC/C(C)=C/CC/C(C)=C/CC/C(C)=C/C/C1=C(\C)C(=O)C2=CC=CC=C2C1=O.NC(=O)C1=CN([C@@H]2O[C@H](COP(=O)([O-])OP(=O)([O-])OC[C@H]3O[C@@H](N4C=NC5=C4N=CN=C5N)[C@H](OP(=O)([O-])[O-])[C@@H]3O)[C@@H](O)[C@H]2O)C=CC1.[H+]>>CC(C)=CCC/C(C)=C/CC/C(C)=C/CC/C(C)=C/CC/C(C)=C/CC/C(C)=C/CC/C(C)=C/CC/C(C)=C/CC1=C(O)C2=CC=CC=C2C(O)=C1C.NC(=O)C1=CC=C[N+]([C@@H]2O[C@H](COP(=O)([O-])OP(=O)([O-])OC[C@H]3O[C@@H](N4C=NC5=C4N=CN=C5N)[C@H](OP(=O)([O-])[O-])[C@@H]3O)[C@@H](O)[C@H]2O)=C1
Status: approved, chemically balanced.

Literature: PMID:15613473

These participants make up RHEA:29115: menaquinone-8 + NADPH + H(+) = menaquinol-8 + NADP(+)
